Organism: Rickettsia rickettsii (strain Sheila Smith)

Sub-pathway: phosphatidylethanolamine from CDP-diacylglycerol
Step 2 of 2: Phosphatidylserine decarboxylase proenzyme, gene psd (A1G_01860), UniProt A8GRB1, EC 4.1.1.65
  a 1,2-diacyl-sn-glycero-3-phospho-L-serine + H(+) = a 1,2-diacyl-sn-glycero-3-phosphoethanolamine + CO2 [RHEA:20828]
  Cofactors: pyruvate
  Location: Cell membrane; Peripheral membrane protein
  Evidence for the pathway: by sequence model

Pathway: phosphatidylethanolamine biosynthesis (phospholipid metabolism) in Rickettsia rickettsii (strain Sheila Smith).
